Pathway figure: Induction of a quorum sensing pathway by environmental signals enhances group A streptococcal resistance to lysozyme
Paper: Induction of a quorum sensing pathway by environmental signals enhances group A streptococcal resistance to lysozyme. Jennifer C. Chang, et al. Mol Microbiol. ;97(6):1097-1113. PMC4674269, F6

Caption: Rgg2 (blue) and Rgg3 (green) are transcription factors that control expression of target promoters in response to peptide pheromones (center panel). Induction of this regulatory pathway generates biofilm production and lysozyme resistance. (Right panel) The metal-dependent transcriptional regulator MtsR (red) represses transcription of shp3 until iron or manganese concentrations are limiting, whereupon repression is relieved and SHP3 pheromones are generated to initiate the positive feedback loop of SHP production. (Left panel) Import of mannose through PtsABCD leads to enhanced expression of Rgg2 by an unknown mechanism, but we suggest includes an additional transcriptional regulator modified by transport of mannose.
